Leptin
Source: NetPath, through Pathway Commons. Organism: Homo sapiens.
These relations were computed from reaction records, so a cited paper may support only one of the underlying steps.

Binary relations derived from the pathway's reactions:
- AKT1 changes the state of GSK3B [PMID 7980435, 8524413, 8985174, 9478990, 9582355, 9712142 and 361 more].
- FYN changes the state of STAT3 [PMID 8626374, 9153303, 9305919, 9344858, 9355737, 9484840 and 420 more].
- JAK2 changes the state of IRS2 [PMID 3301316, 7527025, 7535773, 7782332, 7876077, 8901609 and 7 more]; LEPR [PMID 9020115, 9092791, 9405487, 9600917, 10449753, 15541651]; STAT1 [PMID 1281555, 7510216, 7512451, 7514165, 7521688, 7537214 and 187 more]; STAT3 [PMID 7510216, 7512451, 7521688, 7574495, 7722452, 8140422 and 466 more]; STAT5B [PMID 7521688, 7537213, 7608147, 7720707, 7744007, 8197455 and 51 more].
- SRC changes the state of STAT3 [PMID 8626374, 9153303, 9154828, 9305919, 9344858, 9355737 and 423 more].
- AKT1 controls phosphorylation of GSK3B [PMID 7980435, 8524413, 8985174, 9478990, 9582355, 9712142 and 357 more].
- CDK5 controls phosphorylation of STAT3 [PMID 7543024, 9153303, 9305919, 10521505, 10542198, 10660304 and 184 more].
- CSNK2A1 controls phosphorylation of PTEN [PMID 10866658, 11035045, 11431330, 12077256, 12297295, 12869565 and 40 more].
- FYN controls phosphorylation of STAT3 [PMID 8626374, 9153303, 9305919, 9344858, 9484840, 9724754 and 409 more].
- GSK3B controls phosphorylation of PTEN [PMID 12297295, 16107342, 19208634, 20940307, 24047694, 24275569 and 3 more].
- JAK2 controls phosphorylation of IRS1 [PMID 3301316, 7527025, 7535773, 7782332, 7876077, 8901609 and 7 more]; IRS2 [PMID 3301316, 7527025, 7535773, 7782332, 7876077, 8901609 and 5 more]; LEPR [PMID 9405487, 10449753, 15541651]; STAT1 [PMID 1281555, 7514165, 7537214, 7690989, 8156998, 8164674 and 158 more]; STAT3 [PMID 7722452, 8626374, 8631962, 8782827, 9038232, 9153303 and 435 more]; STAT5B [PMID 7537213, 7720707, 8671609, 8977232, 9153303, 9389692 and 15 more].
- MAPK14 controls phosphorylation of ATF1 [PMID 17077290].
- PRKCD controls phosphorylation of IRS1 [PMID 12006582, 12409308, 14556646, 14583092, 15143153, 15199052 and 34 more].
- SRC controls phosphorylation of STAT3 [PMID 8626374, 9153303, 9154828, 9305919, 9344858, 9484840 and 412 more].
- Found in complexes with one another: IRS1, SH2B1.
- Found in complexes with one another: IRS2, SH2B1.
- Found in complexes with one another: ITGB5, SRC.
- Found in complexes with one another: PIK3R1, PIK3R2.
- Found in complexes with one another: STAT1, STAT3 [PMID 8662591, 12039028, 14681455, 15561601, 24058793].
- AKT1 interacts with CHUK [PMID 10485710, 10485711, 11278366, 15710601, 15800029, 17660512 and 1 more]; IKBKB [PMID 10485711, 15856005, 17660512, 22689577, 25241761]; IKBKG [PMID 17660512, 20098747, 20837477]; MTOR [PMID 10910062, 11438723, 14970221, 15718470, 17660512, 18505677 and 16 more]; STAT1 [PMID 15284024, 17660512].
- CD44 interacts with MMP14 [PMID 21385940].
- CISH interacts with LEPR [PMID 16684815].
- CRP interacts with LEP [PMID 16582918].
- EP300 interacts with RELA [PMID 9096323, 10235267, 11533489, 11567019, 11585920, 12403783 and 25 more].
- ERBB2 interacts with LEPR [PMID 18945363].
- ESR1 interacts with JAK2 [PMID 19876927]; STAT3 [PMID 11429412, 19876927, 21173433, 23874500].
- FOXO1 interacts with STAT3 [PMID 19049975].
- FYN interacts with IRS1 [PMID 8631859, 19888448, 29269414]; LEPR [PMID 19888448].
- GRB2 interacts with PTPN11 [PMID 7522233, 7523381, 7534299, 8041791, 8647120, 8702859 and 32 more]; SHC1 [PMID 7505797, 7514169, 7515480, 7516467, 7524086, 7529871 and 115 more].
- IGF1R interacts with LEPR [PMID 18515755, 19047149].
- IRS1 interacts with JAK2 [PMID 9492017, 11208867, 12674509, 12960006, 15316008, 17565041]; LEPR [PMID 15715521]; PDE3A [PMID 15886225]; PIK3R1 [PMID 1334490, 1381348, 7486683, 7499365, 7659087, 7680095 and 44 more]; PIK3R2 [PMID 7499365, 7862167, 9624169, 10358772, 11120660, 11172806 and 9 more]; SH2B1 [PMID 15316008, 22974441].
- IRS2 interacts with JAK2 [PMID 12674509, 12960006, 15316008]; LEPR [PMID 15715521]; PIK3R1 [PMID 1334461, 8910607, 8954948, 9181473, 9233603, 9334184 and 20 more]; PIK3R2 [PMID 1334461, 8954948, 9181473, 9624169, 9651378, 10358772 and 6 more]; SH2B1 [PMID 15316008].
- IRS4 interacts with LEPR, PLCG1 [PMID 18165436]; PIK3R1 [PMID 11912194, 18165436, 25036637, 33961781, 35271311].
- ITGB5 interacts with LEPR [PMID 19910644].
- JAK2 interacts with LEPR [PMID 8608603, 9092791, 11585385, 12657512, 12706299]; PIK3R1 [PMID 8702385, 10026141, 12706299, 16135792, 17474147]; PIK3R2 [PMID 12706299]; SH2B1 [PMID 9343427, 12370803, 12551917, 15316008, 15767667, 17565041 and 1 more]; SOCS3 [PMID 9344848, 10421843, 10514492, 10882725, 11314018, 14517242 and 7 more]; STAT3 [PMID 9211920, 10925297, 12674509, 15156153, 15284024, 16306356 and 9 more]; STAT5B [PMID 9047382, 9575217, 10770492, 12538627, 12674509, 16306356 and 1 more].
- JAK3 interacts with LEPR [PMID 11585385].
- KHDRBS1 interacts with PIK3R1 [PMID 8175658, 10437794, 10467411, 11604231, 11748924, 12112020 and 2 more]; STAT3 [PMID 11585385].
- LEP interacts with LEPR [PMID 8608603, 9218470, 9786864, 12226096, 15051545, 15923664 and 2 more].
- LEPR interacts with PDE3A [PMID 15886225]; PIK3R1, PIK3R2 [PMID 15715521]; PTPN11 [PMID 9600917, 10449753, 11018044, 11342028]; SOCS2 [PMID 16684815]; SRC [PMID 19910644]; STAT3 [PMID 8608603, 10449753, 11445068].
- NCOA1 interacts with STAT3 [PMID 11773079, 15313931, 15530426, 16414977, 17471507].
- PDIA3 interacts with STAT3 [PMID 12060494, 16375900, 30612517].
- RUNX2 interacts with STAT3 [PMID 17702747].
- SOCS7 interacts with STAT3, STAT5A, STAT5B [PMID 15677474].
- SP1 interacts with STAT3 [PMID 16931573, 17471507, 19049975, 21184768, 24396070].
- STAT1 interacts with STAT3 [PMID 8662591, 8710878, 9535918, 9794795, 11064148, 11594781 and 11 more].

Genes (52): AKT1, ATF1, CD44, CDK5, CHUK, CISH, CRP, CSNK2A1, EP300, ERBB2, ESR1, FOXO1, FYN, GRB2, GSK3B, IGF1R, IKBKB, IKBKG, IRS1, IRS2, IRS4, ITGB5, JAK2, JAK3, KHDRBS1, LEP, LEPR, MAPK14, MMP14, MTOR, NCOA1, PDE3A, PDIA3, PIK3R1, PIK3R2, PLCG1, PRKCD, PTEN, PTPN11, RELA, RUNX2, SH2B1, SHC1, SOCS2, SOCS3, SOCS7, SP1, SRC, STAT1, STAT3, STAT5A, STAT5B